An enzyme

Reaction
  ATP + L-aspartate = ADP + 4-phospho-L-aspartate

Reactions in KEGG
  ATP + L-Aspartate <=> ADP + 4-Phospho-L-aspartate (R00480)

Substrates
  ATP; L-aspartate

Products
  ADP; 4-phospho-L-aspartate

Pathways
  Glycine, serine and threonine metabolism (map00260)
  Monobactam biosynthesis (map00261)
  Cysteine and methionine metabolism (map00270)
  Lysine biosynthesis (map00300)
  Metabolic pathways (map01100)
  Biosynthesis of secondary metabolites (map01110)
  Microbial metabolism in diverse environments (map01120)

The enzyme described above: aspartate kinase
EC 2.7.2.4
Class: Transferases > Transferring phosphorus-containing groups > Phosphotransferases with a carboxy group as acceptor
Systematic name: ATP:L-aspartate 4-phosphotransferase
Also called: aspartokinase; AK; beta-aspartokinase; aspartic kinase

Comment
  The enzyme from Escherichia coli is a multifunctional protein, which also catalyses the reaction of EC 1.1.1.3 homoserine dehydrogenase. This is also the case for two of the four isoenzymes in Arabidopsis thaliana. The equilibrium constant strongly favours the reaction from right to left, i.e. the non-physiological direction of reaction.

Orthologs
  bifunctional aspartokinase / homoserine dehydrogenase 2 (metL, K12525): E. coli metL
  bifunctional aspartokinase / homoserine dehydrogenase 1 (thrA, K12524): Arabidopsis AK-HSDH_I, AK-HSDH_II; E. coli thrA
  aspartate kinase (lysC, K00928): budding yeast HOM3; Arabidopsis AK3, AK-LYS1, CARAB-AK-LYS; E. coli lysC
  bifunctional diaminopimelate decarboxylase / aspartate kinase (lysAC, K12526)

History
  EC 2.7.2.4 created 1961

References
  Black S. Conversion of aspartic acid to homoserine. Methods Enzymol 5:820-827 (1962)
  Paulus H and Gray E. Multivalent feedback inhibition of aspartokinase in Bacillus polymyxa. I. Kinetic studies. J Biol Chem 242:4980-6 (1967) PMID:6058940
  Starnes WL et al. Threonine-sensitive aspartokinase-homoserine dehydrogenase complex, amino acid composition, molecular weight, and subunit composition of the complex. Biochemistry 11:677-87 (1972) PMID:4551091
  Veron M et al. The threonine-sensitive homoserine dehydrogenase and aspartokinase activities of Escherichia coli K12. The two catalytic activities are carried by two independent regions of the polypeptide chain. Eur J Biochem 28:520-7 (1972) PMID:4562990
  Chassagnole C et al. An integrated study of threonine-pathway enzyme kinetics in Escherichia coli. Biochem J 356:415-23 (2001) PMID:11368768
  Curien G et al. Identification of six novel allosteric effectors of Arabidopsis thaliana aspartate kinase-homoserine dehydrogenase isoforms. Physiological context sets the specificity. J Biol Chem 280:41178-83 (2005) PMID:16216875
